A drug

[Properties]
* Formula: C22H28ClO6. Na
* Exact mass: 446.1472
* Mol weight: 446.89

[Efficacy]
* Oxytocic (veterinary)

[Targets]
* PTGFR

[Pathways of the targets]
* Neuroactive ligand-receptor interaction (hsa04080)

The drug described above: Cloprostenol sodium (USP)
KEGG drug D02727
Also called: Estrumate (TN)

[Classification]
* Target-based classification of drugs > G Protein-coupled receptors > Rhodopsin family > Prostaglandin > PTGFR

[Comment]
* Prostaglandin derivative
* Chemical structure group: DG02874

[Cross-references]
* CAS: 55028-72-3
* PubChem: 17396894
* ChEBI: 177470
* LigandBox: D02727
* NIKKAJI: J327.788G
